# Spermine biosynthesis
KEGG network element N01623, Homo sapiens
Type: Reference

## Definition
Orn -- ODC1 -> Put -- SRM >> SMS -> Spm

## Steps
Step 1: Orn (L-Ornithine) is converted or moved to Put (Putrescine) by ODC1.
Step 2: Put is converted or moved to Spm (Spermine) by SRM, then SMS.

## Metabolites
- L-Ornithine (C00077)
- Putrescine (C00134)
- Spermine (C00750)

## Genes
- ODC1; ornithine decarboxylase 1 (GeneID 4953)
- SRM; spermidine synthase (GeneID 6723)
- SMS; spermine synthase (GeneID 6611)

## Network maps
- Glycine, serine and arginine metabolism (nt06033)

## Pathways
- Arginine and proline metabolism (hsa00330)

## References
- Pegg AE and Michael AJ. Spermine synthase. Cell Mol Life Sci 67:113-21 (2010) doi:10.1007/s00018-009-0165-5
